Hepatocellular Tumor
Organism: Homo sapiens
SIGNOR pathway: SIGNOR-HT

Hepatocellular carcinoma (HCC) is one of the most common primary malignant neoplasma of the liver, anche one of the most widespread tumors in the world with a poor prognosis. Hepatocarcinogenesis is a complex and multistep process, infact numerous signaling modules are compromised and they're the cause of the tumor's development and progression. Among these, the pathways that involve growth factors, such us insulin-like growth factor (IGF) or hepatocyte growth factor (HGF) are frequently found mutated in patients. Also HCC is characterized by an aberrant activation of the WNT signaling pathway. In vitro study has demonstrated that NRF2 activation preserves tumor cells from toxic exposure to reactive oxygen species and subsequent death, infact this protein promotes the expression of the anti-oxidant response genes (NQO1, HMOX1 and GSTA1). TERT promoter mutation are involved at the last step of malignant transformation; infact 90% of human HCCs harbor an increased telomerase expression. Most of the time,TERT mutations are correlated with CTNNB1 mutations, suggesting cooperation between telomerase maintenance and b-catenin pathway in liver tumorigenesis. In particoular lots of patients with HCC have got inactivating mutations of ARID1A/B (3%-18%), underlining the key role of SWI/SNF chromatin remodeling complexes as tumor suppressors; on the other hand, towards the last stages of the disease, MYC and AKT activation partecipate to improve the proliferation (in approximately 50% of HCCs).

Causal relations, from stimulus to outcome:
- SMAD3 (SMAD family member 3) is a component of SMAD3/SMAD4 (complex) [nuclear factor].
  Evidence (PMID 9843571; Homo sapiens): TGF-beta treatment initiates a kinase cascade that results in the phosphorylation of Smad3, followed by its heteromerization with Smad4 and subsequent translocation into the nucleus.
- SMAD2 (SMAD family member 2) is a component of SMAD2/SMAD4 (complex) [nuclear factor]; regulator modified by phosphorylation:Ser465;Ser467.
  Evidence (PMID 11274206; Homo sapiens): the receptor-regulated Smad, such as Smad2, forms a heterocomplex with the co-mediator Smad, Smad4
- SMAD4 (SMAD family member 4) is a component of SMAD2/SMAD4 (complex) [nuclear factor].
  Evidence (PMID 11274206; Homo sapiens): the receptor-regulated Smad, such as Smad2, forms a heterocomplex with the co-mediator Smad, Smad4
- SMAD4 is a component of SMAD3/SMAD4 (complex) [nuclear factor].
  Evidence (PMID 9843571; Homo sapiens): TGF-beta treatment initiates a kinase cascade that results in the phosphorylation of Smad3, followed by its heteromerization with Smad4 and subsequent translocation into the nucleus.
- TGFA (Protransforming growth factor alpha) [extracellular] up-regulates the activity of EGFR [receptor] by binding.
  Evidence (PMID 16585207; Homo sapiens, pancreatic cancer cell; Transforming growth factor alpha expression drives constitutive epidermal growth factor receptor pathway activation and sensitivity to gefitinib (Iressa) in human pancreatic cancer cell lines): Our data indicate that a subset of cell lines is dependent on TGF-_-mediated activation of the EGFR for cell proliferation and strongly suggest that pancreatic tumors expressing high levels of TGF-_ and phosphorylated (activated) EGFR are EGFR-dependent in vitro and in vivo.
- IGF2 (Insulin-like growth factor 2) [extracellular] up-regulates the activity of IGF1R [receptor] by binding.
  Evidence (PMID 22810696; Homo sapiens): These results strongly suggest that the IGF2–IGF1R–IRS2 axis signals to PI3K in CRC and imply that therapeutic targeting of the pathway could act to block PI3K activity in this subset of patients.
- HGF (Hepatocyte growth factor) [extracellular] up-regulates MET [receptor] by binding.
  Evidence (PMID 8380735; Homo sapiens): Hgf is the ligand for p190met, the receptor tyrosine kinase encoded by the met proto-oncogene.
- Wnt (protein family: WNT10B, WNT7A, WNT9A, WNT9B, WNT11, WNT1, WNT2, WNT5A, WNT3, WNT3A, WNT4, WNT7B, WNT2B, WNT8B, WNT10A, WNT8A, WNT5B, WNT16, WNT6) [extracellular] up-regulates the activity of LPR5/6 (complex) [receptor] by binding.
  Evidence (PMID 23209147; Homo sapiens): FZD and LRP5/6 transduce Wnt signal via engaging downstream cytoplasmic components, among which two scaffolding proteins, Dishevelled and Axin, have prominent roles.
- Wnt (protein family) [extracellular] up-regulates the activity of Frizzled (protein family) [receptor] by binding.
  Evidence (PMID 23290138; Homo sapiens): Wnt proteins bind to the frizzled receptors and lrp5/6 co-receptors, and through stabilizing the critical mediator betBeta-catenin, initiate a complex signaling cascade that plays an important role in regulating cell proliferation and differentiation.
- TGFb (protein family: TGFB1, TGFB3, TGFB2) [extracellular] up-regulates the activity of TGFBR2 [receptor] by binding.
  Evidence (PMID 22326956; Homo sapiens): TGF-beta signaling mediates a wide range of biological activities in development and disease. TGF-beta ligands signal through heterodimeric type I and type II receptors (TGF-beta receptor type I [TbetaRI, also known as ALK5 and TGFBR1] and TbetaRII) that are members of the serine/threonine kinase family.
  Evidence (PMID 22703233; Homo sapiens, macrophage): TGFbeta signals are transmitted via a cell surface receptor complex consisting of the TGFbeta type I receptor (TbetaRI) and TGFbeta type II receptor (TbetaRII). To initiate signal transduction, TGFbeta binds to TbetaRII, which in turn recruits TbetaRI, leading to the formation of a tetrameric receptor complex.
- PTEN (Phosphatidylinositol 3,4,5-trisphosphate 3-phosphatase and dual-specificity protein phosphatase PTEN) down-regulates the quantity of PIP3 (small molecule) [receptor] by chemical modification.
  Evidence (PMID 11875759; Homo sapiens): PTEN dephosphorylates PI3P, lowering its cellular levels and resulting in the down-regulation of AKT.
- KEAP1 (Kelch-like ECH-associated protein 1) down-regulates NFE2L2 [nuclear factor] by binding.
  Evidence (PMID 24997453; Homo sapiens): Keap1 is an oxidative stress-sensing protein and is a negative regulator of nuclear factor-erythroid-2-related factor 2 (nrf2).
- PIP3 (small molecule) [receptor] up-regulates the activity of PDPK1 by relocalization.
  Evidence (PMID 21798082; Homo sapiens): Pip3 acts in turn as a docking site for two kinases, phosphoinositide-dependent kinase 1 (PDK1) and AKT, and the subsequent phosphorylation of AKT at serine 308 by PDK1, leading to AKT activation.
  Evidence (PMID 9637919; Chlorocebus aethiops): In response to PDGF, binding of ptdlns (3,4,5)p3 and/or ptdlns(3,4)p2 to the PH domain of PDK-1 causes its translocation to the plasma membrane where it co-localises with PKB, significantly contributing to the scale of PKB activation.
- PIP3 (small molecule) [receptor] up-regulates the activity of PDPK1 by chemical activation.
  Evidence (PMID 19951971; Homo sapiens): PIP3 recruits PDK1 and AKT to the plasma membrane, where PDK1 phosphorylates AKT on Thr308 in the activation loop of the kinase domain.
- PIP3 (small molecule) [receptor] up-regulates the activity of AKT (protein family) by relocalization.
  Evidence (PMID 23633519; Homo sapiens, prostate gland cancer cell): Akt is a serine-threonine protein kinase that plays important roles in cell growth, proliferation and apoptosis. It is activated after binding to phosphatidylinositol phosphates pips) with phosphate groups at positions 3,4 and 3,4,5 on the inositol ring.
- EGFR (Epidermal growth factor receptor) [receptor] up-regulates the activity of GRB2 by binding.
  Evidence (PMID 16729043; in vitro, HeLa cell): We determined interaction partners to all cytosolic tyrosine residues of the four members of the ErbB-receptor family in an unbiased fashion by quantitative proteomics using pull-down experiments with pairs of phosphorylated and nonphosphorylated synthetic peptides. Each receptor had characteristic preferences for interacting proteins and most interaction partners had multiple binding sites on each receptor. EGFR and ErbB4 had several docking sites for Grb2, while ErbB3 was characterized by six binding sites for PI3K.
  Evidence (PMID 7518560; Mus musculus, NIH-3T3 cell): Erbb1 recruites grb2 through sh2 domain;from these studies, we concluded that grb2 binds directly to the egfr at y-1068, to a lesser extent at y-1086, and indirectly at y-1173. Egfr has six binding sites for the adapter protein grb2, and erbb4 has five, each with different binding strength several tyrosine-based motifs recruit a number of signal transducers to the phosphorylated form of erbb1 such as the adaptor proteins growth-factor-receptor bound-2 (grb2) and src-homology-2-containing (shc).
- EGFR [receptor] up-regulates PI3K (complex) by binding.
  Evidence (PMID 14967450; Homo sapiens): The egf-r coimmunoprecipitated with p85 alpha
- IGF1R (Insulin-like growth factor 1 receptor) [receptor] up-regulates PI3K (complex) by binding.
  Evidence (PMID 18595745; Homo sapiens): Igf-1 activated both the pi3k and the extracellular signal-regulated kinase [?] (erk [?]) Pathways as evidenced by phosphorylation of either akt or erk1 [?]/2 (respectively)
- MET (Hepatocyte growth factor receptor) [receptor] up-regulates the activity of GRB2 by binding.
  Evidence (PMID 22128289; Homo sapiens): For activation of the mitogen-activated protein kinase (MAPK) cascades, c-MET activation stimulates the activity of the rat sarcoma viral oncogene homolog (RAS) guanine nucleotide exchanger son of sevenless (SOS) via binding with SHC and GRB2 leading to the activation of RAS.
- MET [receptor] up-regulates the activity of GAB1 by phosphorylation at Tyr589 (SHDSEENyVPMNPNL), Tyr659 (VADERVDyVVVDQQK), Tyr285 (TEADGELyVFNTPSG), Tyr627 (KGDKQVEyLDLDLDS).
  Evidence (PMID 10734310; Homo sapiens, A-549 cell): Gab-1 is phosphorylated on the same residues by HGF and EGF receptors. Among 16 peptides only nine were phosphorylated by the EGF and HGF receptors, namely peptides containing the tyrosine residues 285, 307, 373, 407, 448, 473, 590, 628 and 660. we show that in the response to HGF or EGF, Gab1 is phosphorylated in vivo on the same residues. However, a sustained activation of signaling pathways downstream to Gab1 (as a result of its sustained phosphorylation) is achieved only in response to HGF.
- TGFBR2 (TGF-beta receptor type-2) [receptor] up-regulates the activity of TGFBR1 [receptor] by phosphorylation at Ser172 (SLDRPFIsEGTTLKD), Thr200 (LPLLVQRtIARTIVL), Thr204 (VQRTIARtIVLQESI), Thr176 (PFISEGTtLKDLIYD).
  Evidence (PMID 8576253; Homo sapiens): Recent studies have revealed that upon TGF-beta binding several serine and threonine residues in the GS domain of TGF-beta type I receptor (T beta R-I) are phosphorylated by TGF-beta type II receptor (T beta R-II) and that the phosphorylation of GS domain is essential for TGF-beta signalingThese observations indicate that serine 172 and threonine 176 of T beta R-I are dispensable for extracellular matrix protein production but essential to the growth inhibition by TGF-beta
  Evidence (PMID 8576253; in vitro): From our present data, it is not easy to deduce the mechanistic significance of serine 172 and threonine 176 of TβR-I in TGF-β signaling. Although it was reported that TGF-β-induced phosphorylation of these residues was not detected in vivo(22), it is still possible that TβR-II may phosphorylate these residues as minor phosphorylation site(s).
  Evidence (PMID 7774578; Neogale vison): The TGF-beta type II receptor (T beta R-II) is a transmembrane serine/threonine kinase that, upon ligand binding, recruits and phosphorylates a second transmembrane kinase, T beta R-I, as a requirement for signal transduction. In contrast to the relatively innocuous nature of single site mutations in the ttsgsgsg sequence, mutation of thr200 or 204 to valine causes marked losses in ligand-induced phosphorylation and signaling.
  Evidence (PMID 7774578; Neogale vison): The tgf-beta type ii receptor (t beta r-ii) is a transmembrane serine/threonine kinase that, upon ligand binding, recruits and phosphorylates a second transmembrane kinase, t beta r-i, as a requirement for signal transduction. In contrast to the relatively innocuous nature of single site mutations in the ttsgsgsg sequence, mutation of thr200 or 204 to valine causes marked losses in ligand-induced phosphorylation and signaling.
- LPR5/6 (complex: LRP5, LRP6) [receptor] down-regulates the activity of GSK3B/Axin/APC (complex) by binding.
  Evidence (PMID 19107203; Homo sapiens; PPPSPxS motif in LRP6/5 must be phosphorylated.): These observations demonstrate that phosphorylated lrp6/5 both recruits and directly inhibits gsk3beta using two distinct portions of its cytoplasmic sequence. binding of wnts to the coreceptors frizzled and lrp6/5 leads to phosphorylation of pppspxs motifs in the lrp6/5 intracellular region and the inhibition of gsk3beta bound to the scaffold protein axin.
- Frizzled (protein family: FZD9, FZD6, FZD7, FZD5, FZD2, FZD8, FZD3, FZD4, FZD10, FZD1) [receptor] up-regulates DVL1 by binding.
  Evidence (PMID 19279717): Wnt signaling is transduced through Fz independent of LRP5/6 leading to the activation of Dsh.
- NFE2L2 (Nuclear factor erythroid 2-related factor 2) [nuclear factor] increases the expression of HMOX1 by transcriptional regulation.
  Evidence (PMID 24024136; Homo sapiens): In both models, the inducer-modified and Nrf2-bound Keap1 is inactivated and, consequently, newly synthesized Nrf2 proteins bypass Keap1 and translocate into the nucleus, bind to the ARE and drive the expression of Nrf2 target genes such as NAD(P)H quinone oxidoreductase 1 (NQO1), heme oxygenase 1 (HMOX1), glutamate-cysteine ligase (GCL) and glutathione S transferases (GSTs).
- NFE2L2 [nuclear factor] increases the expression of NQO1 by transcriptional regulation (indirect).
  Evidence (PMID 8962164; Homo sapiens): These results indicated that hARE-mediated expression of the NQO1 gene and its induction by xenobiotics and antioxidants are mediated by Nrf1 and Nrf2.
- NFE2L2 [nuclear factor] represses the expression of GSTA1 by transcriptional regulation (indirect).
  Evidence (PMID 22459801; Homo sapiens): Different expression pattern of Nrf2 regulated genes in end-stage liver disease samples were observed: glutamate-cysteine ligase (GCLC) and glutathione-S-transferase A1 (GSTA1) were significantly down-regulated in most liver disease groups, whereas heme oxidase 1 (HMOX1) and NAD(P)H dehydrogenase [quinone] 1 (NQO1) were not significantly suppressed.
- TGFBR1 (TGF-beta receptor type-1) [receptor] up-regulates the activity of SMAD2 by phosphorylation at Ser467 (SVRCSSMs), Ser465 (SPSVRCSsMS).
  Evidence (PMID 9346908; Chlorocebus aethiops): Recently, it was demonstrated that Smad2 interacts transiently with and is a direct substrate of the transforming growth factor-beta (TGF-beta) type I receptor, TbetaRI. Phosphorylation sites on Smad2 were localized to a carboxyl-terminal fragment containing three serine residues at positions 464, 465, and 467. These results indicate that receptor-dependent phosphorylation of Smad2 on serines 465 and 467 is required in mammalian cells to permit association with Smad4 and to propagate TGF-_ signals.
  Evidence (PMID 9346908; Chlorocebus aethiops, COS-1 cell): Recently, it was demonstrated that Smad2 interacts transiently with and is a direct substrate of the transforming growth factor-_ (TGF-_) type I receptor, T_RI. Phosphorylation sites on smad2 were localized to a carboxyl-terminal fragment containing three serine residues at positions 464, 465, and 467. In this report, we show that T_RI specifically phosphorylates Smad2 on serines 465 and 467.These results indicate that receptor-dependent phosphorylation of Smad2 on serines 465 and 467 is required in mammalian cells to permit association with Smad4 and to propagate TGF-_ signals.
- TGFBR1 [receptor] up-regulates the activity of SMAD3 by phosphorylation at Ser425 (SIRCSSVs), Ser423 (SPSIRCSsVS).
  Evidence (PMID 19458083; Mus musculus, Mv1Lu cell, C2C12 cell): A major event leading to Smad3 activation is the TGF-beta-induced, TbetaRI-mediated phosphorylation at two C-terminal serine residues, Ser-423 and Ser-425, which triggers dissociation of Smad3 from its receptors to form a complex with Smad4 and accumulate in the nucleus
  Evidence (PMID 19458083; Mus musculus, Mv1Lu cell, C2C12 cell): A major event leading to smad3 activation is the tgf-beta-induced, tbetari-mediated phosphorylation at two c-terminal serine residues, ser-423 and ser-425, which triggers dissociation of smad3 from its receptors to form a complex with smad4 and accumulate in the nucleus
- DVL1 (Segment polarity protein dishevelled homolog DVL-1) down-regulates the activity of GSK3B/Axin/APC (complex) by binding.
  Evidence (PMID 20837657; Homo sapiens): In canonical wnt signaling, dsh phosphorylation inhibits the apcaxingsk3 complex, leading to beta-catenin stabilization.
- PDPK1 (3-phosphoinositide-dependent protein kinase 1) up-regulates the activity of AKT (protein family) by phosphorylation at Thr308 (KDGATMKtFCGTPEY).
  Evidence (PMID 15743829; Homo sapiens): 3-phosphoinositide-dependent kinase 1 (PDK1) phosphorylates the activation loop of a number of protein serine/threonine kinases of the AGC kinase superfamily, including protein kinase B (PKB; also called Akt),
  Evidence (PMID 15718470; Homo sapiens): Akt/PKB activation requires the phosphorylation of Thr308 in the activation loop by the phosphoinositide-dependent kinase 1 (PDK1) and Ser473 within the carboxyl-terminal hydrophobic motif by an unknown kinase.
  Evidence (PMID 12808134; Mus musculus): Akt1 and akt2 are phosphorylated and activated by the protein kinase pdk1 at thr-308 or thr-309, respectively, in the activation t-loop, and further activation occurs through phosphorylation at ser-473 or ser-474, respectively. In this paper, we demonstrate that this is indeed the case, and report the purification and initial characterization of a 3 phosphoinositide-dependent protein kinase, pdk1, which activates pkb by phosphorylating it at thr308. Akt is directly phosphorylated and activated by pdk1. Akt/pkb activation requires the phosphorylation of thr308 in the activation loop by the phosphoinositide-dependent kinase 1 (pdk1).
- GSTA1 (Glutathione S-transferase A1) up-regulates Proliferation (phenotype) (indirect).
  Evidence (PMID 29928434; Homo sapiens, A-549 cell): Accordingly, downregulation of GSTA1 suppressed tumor growth. In conclusion, GSTA1 plays an important role in regulation of cell proliferation and cell apoptosis in A549 cell line.
- HMOX1 (Heme oxygenase 1) up-regulates Proliferation (phenotype) (indirect).
  Evidence (PMID 17148680; Homo sapiens, melanoma cell): Here we investigated the effects of HO-1 overexpression in murine and human melanoma cells. The most important findings of our study are that 1) overexpression of HO-1 augments the proliferation [.]
- NQO1 (NAD(P)H dehydrogenase [quinone] 1) up-regulates Proliferation (phenotype) (indirect).
  Evidence (PMID 28599455; Homo sapiens, KKU-100 cell): The results demonstrated that NQO1 siRNA-mediated knockdown effectively impaired colony formation capacity, induced cell cycle arrest at the G1 phase and suppressed migration of KKU-100 cells.
  Evidence (PMID 20226854; Homo sapiens, melanoma cell line): More importantly, our results also indicate that NF-kappaB p50 correlates with the expression of NQO1 and mediates its role in the proliferation of melanoma cells.
- GRB2 (Growth factor receptor-bound protein 2) up-regulates the activity of SOS1 by relocalization.
  Evidence (PMID 10570290; Homo sapiens, U-937 cell; GRB2 associated guanine nucleotide exchange factor Sos activates Ras through the exchange of GDP for GTP): Grb2 binds and activates sos, which then activates ras, and this activates p110 independently of p85.
- GAB1 (GRB2-associated-binding protein 1) up-regulates PI3K (complex) by binding.
  Evidence (PMID 11043767; Homo sapiens): We have shown that gab1 colocalizes pi3k with sh2 domain-containing inositol phosphatase (ship) and shp2, two enzymes that regulate pi3k-dependent signaling. The src homology 2 (sh2) domain of the phosphatidylinositol 3-kinase (pi3k) regulatory subunit binds gab1 in a phosphorylation-independent manner. Moreover, the regulatory subunit of pi3k can mediate the association of gab1 and receptor protein-tyrosine kinases including the insulin, egf, and ngf receptors, all of which phosphorylate gab1.
- GSK3B/Axin/APC (complex: AXIN1, APC, GSK3B) down-regulates the activity of CTNNB1 by phosphorylation at Ser37 (YLDSGIHsGATTTAP), Thr41 (GIHSGATtTAPSLSG), Ser33 (QQQSYLDsGIHSGAT).
  Evidence (PMID 11955436; Homo sapiens): Wnt regulation of beta-catenin degradation is essential for development and carcinogenesis. beta-catenin degradation is initiated upon amino-terminal serine/threonine phosphorylation, which is believed to be performed by glycogen synthase kinase-3 (GSK-3) in complex with tumor suppressor proteins Axin and adnomatous polyposis coli (APC).
- PI3K (complex: PIK3R1, PIK3CA) up-regulates the quantity of PIP3 (small molecule) [receptor] by chemical modification.
  Evidence (PMID 12040186; Homo sapiens): The activated PI3K converts the plasma membrane lipid phosphatidylinositol-4,5-bisphosphate [PI(4,5)P2] to phosphatidylinositol-3,4,5-trisphosphate [PI(3,4,5)P3].
  Evidence (PMID 24647478; Homo sapiens): Stimulation of tyrosine kinase receptors initiates a signaling cascade that activates pi3k. Activated pi3k uses pip2 to generate pip3, 24647478
- AKT (protein family: AKT1, AKT2, AKT3) up-regulates TERT by phosphorylation at Ser824 (AVRIRGKsYVQCQGI), Ser227 (GARRRGGsASRSLPL).
  Evidence (PMID 10224060; Homo sapiens): Akt kinase enhances human telomerase activity through phosphorylation of htert subunit as one of its substrate proteins.
- AKT (protein family) up-regulates Survival (phenotype) (indirect).
  Evidence (PMID 16288293; Homo sapiens): Akt promotes both cell growth and cell survival by inactivating its downstream substrates including GSK3, BAD, FOXO and TSC2.
- TERT (Telomerase reverse transcriptase) up-regulates Immortality (phenotype) (indirect).
  Evidence (PMID 11327115): Telomerase is tightly repressed in the vast majority of normal human somatic cells but becomes activated during cellular immortalization and in cancers
- CTNNB1 (Catenin beta-1) up-regulates Proliferation (phenotype) (indirect).
  Evidence (PMID 23645839; Homo sapiens): For example, prostaglandin E2 (PGE2), 1 of the major metabolites downstream of both COX-1 and COX-2, has been shown to activate β-catenin–dependent signaling in hematopoietic stem cells (HSCs) and promote HSC expansion
  Evidence (PMID 18697834; Homo sapiens): we showed that β-catenin, a key component of the canonical Wnt-signalling cascade, is present in quiescent satellite cells in the inactive form, but subsequently becomes activated following satellite-cell activation. This observation suggests that the proliferation initiated by the Wnt-signalling cascade does not have to rely on transcription of β-catenin, but rather on activation of this protein, which is already present within the quiescent satellite cells.
- CTNNB1 up-regulates the activity of TCF4 [nuclear factor] by binding.
  Evidence (PMID 11713476; Homo sapiens, HEK-293 cell): beta-catenin interacts with the TCF/Lef family transcription factors.
- CTNNB1 up-regulates the activity of LEF1 [nuclear factor] by binding.
  Evidence (PMID 21078818; Homo sapiens): Phosphorylated lrp5/6 leads to inhibition of the so-called beta-catenin destruction complex (which includes axin, gsk3, dvl, ck1, and the tumor suppressor adenomatous polyposis coli), resulting in the stabilization and translocation of beta-catenin in the nucleus, where it activates target genes through binding to tcf/lef transcription factors.
  Evidence (PMID 23151663; Homo sapiens): Upon wnt activation, cytoplasmic beta-catenin is stabilized and enters the nucleus, where it associates with transcription factors, notably tcf (t cell factor) and lef (lymphoid enhancer-binding factor), to regulate the transcription of target genes. Thus beta-catenin regulates gene expression by direct interaction with transcription factors such as lef-1, providing a molecular mechanism for the transmission of signals, from cell-adhesion components or wnt protein to the nucleus.
- SMAD3 up-regulates the activity of SMAD4 by binding.
  Evidence (PMID 9843571; Homo sapiens): TGF-² treatment initiates a kinase cascade that results in the phosphorylation of Smad3, followed by its heteromerization with Smad4 and subsequent translocation into the nucleus.
- SOS1 (Son of sevenless homolog 1) up-regulates the activity of HRAS as a guanine nucleotide exchange factor.
  Evidence (PMID 23132018; Homo sapiens): The enhancement of H-Ras GTP levels induced by oncogenic K-Ras was abrogated when the expression of endogenous Sos was suppressed, implicating Sos as an essential intermediate in the cross talk between oncogenic K-Ras and WT H-Ras.
- SMAD2 up-regulates the activity of SMAD4 by binding; regulator modified by phosphorylation:Ser465;Ser467.
  Evidence (PMID 11274206; Homo sapiens): the receptor-regulated Smad, such as Smad2, forms a heterocomplex with the co-mediator Smad, Smad4
- HRAS (GTPase HRas) up-regulates BRAF by binding.
  Evidence (PMID 18098337; Homo sapiens): BRAF kinase is a downstream target of KRAS and activates the MAPK pathway.
  Evidence (PMID 7706312; Mus musculus, NIH-3T3 cell): Association of B-Raf with immobilized Ras occurred independently of prior stimulation of cells with serum, suggesting that primarily the production of GTP-Ras by mitogen stimulation is critical for the formation of B-Raf_GTP-Ras complexes.
- TCF4 (Transcription factor 4) [nuclear factor] increases the expression of MYC [nuclear factor] by transcriptional regulation.
  Evidence (PMID 18852287; Homo sapiens): Association of c-Jun, β-catenin, and TCF4 specifically with the downstream enhancer underlies mitogen stimulation of c-Myc transcription.
- LEF1 (Lymphoid enhancer-binding factor 1) [nuclear factor] up-regulates Proliferation (phenotype) (indirect).
  Evidence (PMID 17081971; Homo sapiens): The interaction of beta-catenin with the N terminus of tcf/lef transiently converts it into an activator, translating the Wnt signal into the transient transcription of Tcf target genes. The Wnt pathway has distinct transcriptional outputs, which are determined by the identity of the responding cell, and range from cell proliferation and survival to the terminal differentiation of postmitotic cells.
- LEF1 [nuclear factor] up-regulates Survival (phenotype) (indirect).
  Evidence (PMID 17081971; Homo sapiens): The interaction of beta-catenin with the N terminus of tcf/lef transiently converts it into an activator, translating the Wnt signal into the transient transcription of Tcf target genes. The Wnt pathway has distinct transcriptional outputs, which are determined by the identity of the responding cell, and range from cell proliferation and survival to the terminal differentiation of postmitotic cells.
- LEF1 [nuclear factor] increases the expression of MYC [nuclear factor] by transcriptional regulation (indirect).
  Evidence (PMID 19653274; Homo sapiens): Expression of Lef-1 FL, but not the newly identified Lef-1 Deltaexon VI, induced the expression of the cell cycle regulating proteins c-myc and cyclin D1 in cooperation with beta-catenin and it enhanced cell proliferation
- SMAD2/SMAD4 (complex: SMAD4, SMAD2) [nuclear factor] up-regulates the activity of AP1 (complex) [nuclear factor] by binding.
  Evidence (PMID 22926518; Homo sapiens): The activated TGFβ type I receptor kinase propagates the signal within the cell through phosphorylation of the receptor-regulated (R-)Smad proteins Smad2 and Smad3 at their extreme carboxyl-terminal serine residues.1, 2 The activated R-Smads then form heteromeric complexes with the common-partner (Co-)Smad, Smad4, and accumulate in the nucleus, where they can bind DNA and regulate gene expression. The Smads control gene expression in a cell type-specific manner by interacting with other proteins, such as AP-1, AP-2 and Ets transcription factors and specific co-activators and co-repressors.
- SMAD3/SMAD4 (complex: SMAD3, SMAD4) [nuclear factor] up-regulates the activity of AP1 (complex) [nuclear factor] by binding.
  Evidence (PMID 9732876; Homo sapiens): Smad3 and smad4 also act together with c-jun and c-fos to activate transcription in response to tgf-beta, through a tgf-beta-inducible association of c-jun with smad3 and an interaction of smad3 and c-fos
  Evidence (PMID 22926518; Homo sapiens): The activated TGFβ type I receptor kinase propagates the signal within the cell through phosphorylation of the receptor-regulated (R-)Smad proteins Smad2 and Smad3 at their extreme carboxyl-terminal serine residues.1, 2 The activated R-Smads then form heteromeric complexes with the common-partner (Co-)Smad, Smad4, and accumulate in the nucleus, where they can bind DNA and regulate gene expression. The Smads control gene expression in a cell type-specific manner by interacting with other proteins, such as AP-1, AP-2 and Ets transcription factors and specific co-activators and co-repressors.
- BRAF (Serine/threonine-protein kinase B-raf) up-regulates the activity of MEK1/2 (protein family) by phosphorylation.
  Evidence (PMID 8131746; Mus musculus): Activation of mek family kinases requires phosphorylation of two conserved ser/thr residueserine residues 218 and 222 of human mek1 are the primary sites for phosphorylation by c-raf.
  Evidence (PMID 21900390; Homo sapiens): BRAFV600E has been shown to initiate thyroid follicular cell transformation. The BRAFV600E mutation disrupts the hydrophobic interaction, enabling the BRAF kinase to fold into a catalytically active formation, resulting in an almost 500-fold increase in kinase activity. Mutant BRAF can dimerize and activate MEK without Ras activation.
- MYC (Myc proto-oncogene protein) [nuclear factor] up-regulates Proliferation (phenotype) (indirect).
  Evidence (PMID 9552384; Homo sapiens): C-myc has emerged as one of the central regulators of mammalian cell proliferation.
  Evidence (PMID 7882978; Mus musculus, lens fiber): These observations indicate that continued late-stage expression of L-myc affected differentiation processes directly, rather than indirectly through deregulated growth control, whereas constitutive c-myc expression inhibited proliferative arrest, but did not appear to disturb differentiation.
- AP1 (complex: FOS, JUN) [nuclear factor] up-regulates Proliferation (phenotype) (indirect).
  Evidence (PMID 9878062; Homo sapiens): AP‐1 proteins, including c‐Fos and c‐Jun, are prominent nuclear targets of growth factor induced signaling, making AP‐1 a candidate nuclear effector of growth factor induced proliferation.
- MEK1/2 (protein family: MAP2K2, MAP2K1) up-regulates ERK1/2 (protein family) by phosphorylation.
  Evidence (PMID 11971971; Homo sapiens): Mapk1 is phosphorylated by map2k1/mek1 and map2k2/mek2 on thr-185 and tyr-187 in response to external stimuli like insulin or ngf. Both phosphorylations are required for activity.
- ERK1/2 (protein family: MAPK3, MAPK1) up-regulates Proliferation (phenotype) (indirect).
  Evidence (PMID 24743741; Homo sapiens): Activation of PDGFRα stimulates proliferation of PDGFRα(+) cells through PI3K-Akt and MEK2-MAPK signaling pathways, and aberrant accumulation of PDGFRα(+) cells was conspicuous in muscles of patients with both genetic and non-genetic muscle diseases.
  Evidence (PMID 19819937; Homo sapiens): In addition to the JAK2–STAT5 pathway, the Ras GTPase–extracellular signal-regulated kinase (Ras–ERK) pathway has also been implicated in signaling of IL-5 and is important for IL-5-dependent cell survival, proliferation and differentiation of eosinophils.
  Evidence (PMID 20219869; Mus musculus): Furthermore, stimulation of myoblasts with CCL2, CCL3, or CCL4 was sufficient to induce phosphorylation and activation of ERK1/2. This outcome may be functionally important because ERK1/2 activation is a component of the pathway through which many mitogenic growth factors can stimulate cell proliferation.

Genes: AKT1, AKT2, AKT3, APC, AXIN1, BRAF, CTNNB1, DVL1, EGFR, FOS, FZD1, FZD10, FZD2, FZD3, FZD4, FZD5, FZD6, FZD7, FZD8, FZD9, GAB1, GRB2, GSK3B, GSTA1, HGF, HMOX1, HRAS, IGF1R, IGF2, JUN, KEAP1, LEF1, LRP5, LRP6, MAP2K1, MAP2K2, MAPK1, MAPK3, MET, MYC, NFE2L2, NQO1, PDPK1, PIK3CA, PIK3R1, PTEN, SMAD2, SMAD3, SMAD4, SOS1, TCF4, TERT, TGFA, TGFB1, TGFB2, TGFB3, TGFBR1, TGFBR2, WNT1, WNT10A, WNT10B, WNT11, WNT16, WNT2, WNT2B, WNT3, WNT3A, WNT4, WNT5A, WNT5B, WNT6, WNT7A, WNT7B, WNT8A, WNT8B, WNT9A, WNT9B